Pathway figure: Several results of natural product-based nanomedicines against heart disease
Paper: Recent advances in self-targeting natural product-based nanomedicines. Haifan Liu, et al. J Nanobiotechnology. 2025;23(NA). PMC11749302, F5

Caption: Several results of natural product-based nanomedicines against heart disease. a Synthesis pathway and mechanism of action of MSN-NGR1-CD11b antibody NPs [136]. Copyright 2022 The Authors. b chitosan/HEC/puerarin/MSNs (CHP@Si) synthetic pathway and mechanism of action [137]. Copyright The Author(s) 2023. c CUR-Bio PLGA NPs synthesis pathway and mechanism of effect [138]. Copyright 2021 by the authors
